BETAINE transport in Acinetobacter baumannii AYE
Subsystem of iCN718, a genome-scale metabolic model of Acinetobacter baumannii AYE. It holds 1 reaction and 1 gene.

1. Glycine betaine transport via ABC system
   ATP C10H12N5O13P3 [cytosol] + Glycine betaine [extracellular space] + H2O [cytosol] => ADP C10H12N5O10P2 [cytosol] + Glycine betaine [cytosol] + H+ [cytosol] + Phosphate [cytosol]
   Genes: ABAYE_RS15395
   Rhea 32784, 32785; MetaNetX MNXR100314